TLR7 (Homo sapiens): relations recorded in Comparative Toxicogenomics Database
This database curates links between chemicals and genes. Its gene-to-gene pairs are inferred by rule, often only because both genes are linked to the same chemical, so the cited papers may not show a direct effect.

TLR7 has its expression controlled by IFNA1 [PMID 20370541]; IFNA13 [PMID 20370541]; TNF [PMID 30096344].
TLR7 is affected by 2,2',4,4'-Tetrabromodiphenyl ether [PMID 23146750]; Arsenic [PMID 27838757]; N(alpha)-methyl-L-tryptophan [PMID 22595364, 31054353]; S-(1,2-dichlorovinyl)-L-cysteine [PMID 35811015]; benzo[a]pyrene [PMID 20064835, 27901495]; cadmium atom [PMID 35301059]; chloroquine [PMID 27385120]; disodium selenite [PMID 18175754]; endosulfan [PMID 26615145]; gold molecular entity [PMID 30096344]; hydroxychloroquine [PMID 11812998, 12032557, 14976261, 14976262, 15661881, 15827165 and 30 more]; lipopolysaccharide [PMID 35811015]; metformin [PMID 29309887]; mifepristone [PMID 17701593]; nickel atom [PMID 24768652]; paclitaxel [PMID 29309887]; paraquat [PMID 34097952]; phosphorothioate oligonucleotide [PMID 27385120]; poly(I:C) [PMID 17669408]; progesterone [PMID 17701593, 19690047]; protein kinase inhibitor [PMID 28003376]; resiquimod [PMID 25780039, 29122671]; silver molecular entity [PMID 30096344]; zidovudine [PMID 20370541].